DYNC1LI2 (Homo sapiens): relations recorded in Comparative Toxicogenomics Database
This database curates links between chemicals and genes. Its gene-to-gene pairs are inferred by rule, often only because both genes are linked to the same chemical, so the cited papers may not show a direct effect.

DYNC1LI2 has its expression controlled by FGF2 [PMID 37664457].
DYNC1LI2 has its state changed by AQP7 [PMID 11972053, 32406909]; AQP9 [PMID 11972053, 19341753, 32406909]; AS3MT [PMID 28537708, 32406909]; CTSL [PMID 23968587, 32406909]; GSTO1 [PMID 16930657, 32406909]; OGA; PNP [PMID 12928150, 19248796, 32406909]; SLCO1B1 [PMID 16479312, 32406909].
DYNC1LI2 is affected by 2,2',4,4'-Tetrabromodiphenyl ether [PMID 31675489]; 2,4,6-tribromophenol [PMID 31675489]; 3,3',5,5'-tetrabromobisphenol A [PMID 31675489]; 3,3',5-triiodo-L-thyronine [PMID 23397585]; CGP 52608 [PMID 28238834]; FR900359 [PMID 37730182]; N,N,N',N'-tetrakis(2-pyridylmethyl)ethylenediamine [PMID 12756304]; Nicotine [PMID 16949557]; acrolein [PMID 32699268]; all-trans-retinoic acid [PMID 15498508]; alpha-pinene [PMID 32699268]; aristolochic acid A [PMID 33212167]; arsenite(3-) [PMID 32406909]; benzo[a]pyrene [PMID 27901495]; benzo[a]pyrene diol epoxide I [PMID 19150397, 26238291]; bisphenol A [PMID 20678512, 31675489]; caffeine [PMID 35688186]; clozapine [PMID 34122009]; copper(II) sulfate [PMID 19549813]; crocidolite asbestos [PMID 29523930]; disodium selenite [PMID 18175754]; enzyme inhibitor [PMID 23301498]; hexadecanoic acid [PMID 28073184]; ivermectin [PMID 32959892]; menadione [PMID 20044591].
DYNC1LI2 is affected by methotrexate [PMID 24449571]; ozone [PMID 32699268]; quercetin [PMID 35688186]; raloxifene hydrochloride [PMID 14699072]; tamibarotene [PMID 15498508]; tetrahydropalmatine [PMID 20109541]; valproic acid [PMID 23179753, 25979313]; volatile organic compound [PMID 32699268]; zinc sulfate [PMID 12756304].
DYNC1LI2 is in a complex with G3BP1; RORA.